Relations of Homo sapiens DBF4 in PhosphoSitePlus, through Pathway Commons

DBF4 has its phosphorylation controlled by ATM [PMID 17525332, 22123827]; ATR [PMID 17525332, 22123827]; CDC7 [PMID 19369195, 20736484, 21406692, 21712546, 21857030, 22424773 and 7 more].
DBF4 has its state changed by ATR [PMID 11090622, 12545175, 12620222, 15279790, 15707391, 17525332 and 1 more].